Caption: Folate metabolic pathway. Methylene tetrahydrofolate reductase converts 5,10-methylenetetrahydrofolate, an intermediate in the folate metabolic cycle, to 5-methyltetrahydrofolate (5-MTHF). 5-MTHF is a methyl group donor in the conversion of homocysteine to methionine.
Paper: Nutrition, genetic variation and male fertility. Shelley M. Vanderhout, et al. Transl Androl Urol. 2021 Mar;10(3):1410-1431. PMC8039611, F2
Pathway figure: Folate metabolic pathway
